Pathway figure: Lignin biosynthetic pathway in AS and AA
Paper: Transcriptome and metabolome analyses revealed the main profiles contributing the mild aroma characteristics of Artemisia stolonifera. Ye Cao, et al. Front Plant Sci. 2025 Nov 26;16(NA). PMC12689896, F5

Caption: Lignin biosynthetic pathway in AS and AA. Intermediate metabolites detected with no significant difference between AS and AA are marked in blue. Red/green represents up/down-accumulated metabolites in the AS
